Relations of Homo sapiens TRIM55 in Comparative Toxicogenomics Database, through Pathway Commons
Pathway Commons computed the links between genes from records about chemicals. Many just mean that two genes share a chemical or a treatment in the cited papers.

TRIM55 is affected by (+)-catechin [PMID 24763279]; 17beta-estradiol [PMID 31614463]; 2-palmitoylglycerol [PMID 37199045]; 3-methylcholanthrene [PMID 20348232]; N(alpha)-methyl-L-tryptophan [PMID 31054353]; S-(1,2-dichlorovinyl)-L-cysteine [PMID 35811015]; aflatoxin B1 [PMID 27153756, 30157460, 32234424]; aristolochic acid A [PMID 33212167]; benzo[a]pyrene [PMID 27901495, 32234424]; bis(2-ethylhexyl) phthalate [PMID 31163220]; cyclosporin A [PMID 20106945, 27989131]; nickel atom [PMID 24768652, 25583101]; potassium chromate [PMID 22714537]; triclosan [PMID 30510588]; valproic acid [PMID 23179753, 24383497, 25979313, 28001369]; zoledronic acid [PMID 24714768].
TRIM55 is in a complex with AHR.